Inositol-trisphosphate 3-kinase A (ITPKA, UniProt P23677)

Organism: Homo sapiens
EC: 2.7.1.127

Reactions catalysed:
Inositol 1,4,5-trisphosphate + Adenosine triphosphate => Inositol 1,3,4,5-tetraphosphate + Adenosine diphosphate